MNXR116295: Quorum-quenching N-acyl-homoserine lactonase

Reaction: N-(3-oxohexanoyl)-L-homoserine lactone + H2O = N-(3-oxohexanoyl)-L-homoserine + H(+)
Mass and charge balanced.
Compounds:
- N-(3-oxohexanoyl)-L-homoserine lactone (MNXM1108352; chebi:63789), C10H15NO4, charge 0, SMILES CCCC(=O)CC(=O)N[C@H]1CCOC1=O
- H2O (WATER; mnx:WATER), H2O, charge 0, SMILES [H]O[H]
- N-(3-oxohexanoyl)-L-homoserine (MNXM12335; metacycM:CPD-10804), C10H16NO5, charge -1, SMILES CCCC(=O)CC(=O)N[C@@H](CCO)C(=O)[O-]
- H(+) (MNXM1; mnx:PROTON), H, charge 1, SMILES [H+]
EC numbers: 3.1.1.81 (quorum-quenching N-acyl-homoserine lactonase)

The same reaction in each source database:
- MetaCyc RXN-10051: VAI-1 + H2O => H+ + N-(3-oxohexanoyl)-L-homoserine
- SABIO-RK 13603: H2O + N-(3-Oxohexanoyl)-L-homoserine lactone = N-(3-Oxohexanoyl)-L-homoserine
- ModelSEED rxn17785 (Quorum-quenching N-acyl-homoserine lactonase; RXN-10051.c): H2O + N-(3-Oxohexanoyl)homoserine lactone = H+ + N-(3-oxohexanoyl)-L-homoserine
